Equation: (3E)-4-(2-hydroxyphenyl)-2-oxobut-3-enoate + H2O = salicylaldehyde + pyruvate
Participants:
- (3E)-4-(2-hydroxyphenyl)-2-oxobut-3-enoate: CHEBI:59353; formula C10H7O4, charge -1; SMILES O=C([O-])C(=O)/C=C/c1ccccc1O
- H2O [water]: CHEBI:15377; formula H2O, charge 0; SMILES O
- salicylaldehyde: CHEBI:16008; formula C7H6O2, charge 0; SMILES O=Cc1ccccc1O
- pyruvate: CHEBI:15361; formula C3H3O3, charge -1; SMILES CC(=O)C(=O)[O-]
Reaction SMILES (left to right): O=C([O-])C(=O)/C=C/C1=CC=CC=C1O.[H]O[H]>>[H]C(=O)C1=CC=CC=C1O.CC(=O)C(=O)[O-]
Status: approved, chemically balanced.

Enzymes curated in Swiss-Prot (5 proteins, 4 organisms):
- Pseudomonas putida (Arthrobacter siderocapsulatus): nahE (P0A144); nahE (Q51947; experimental; PMID:1447127)
- Sphingobium xenophagum: nsaE (Q9X9Q6; experimental; PMID:8486638)
- Pseudomonas aeruginosa: pahE (P0A142)
- Pseudomonas sp. (strain C18): doxI (P0A143)

Literature: PMID:10831455, PMID:8486638, PMID:16804169

Enzyme classification: EC 4.1.2.45, trans-o-hydroxybenzylidenepyruvate hydratase-aldolase
Gene Ontology function: GO:0018813 trans-o-hydroxybenzylidenepyruvate hydratase-aldolase activity
Cross-references: MetaCyc RXN-8615; KEGG R05136
Rhea entry RHEA:27389.
